Pathway figure: Characterization of microRNA Expression Profiles of Murine Female Genital Tracts Following Nippostrongylus brasiliensis and Herpes Simplex Virus Type 2 Co-Infection
Paper: Characterization of microRNA Expression Profiles of Murine Female Genital Tracts Following Nippostrongylus brasiliensis and Herpes Simplex Virus Type 2 Co-Infection. Roxanne Pillay, et al. Microorganisms. 2025 Aug;13(8). PMC12388830, F6
Possible Homo sapiens genes, matched automatically to the figure's text: ATF2, C5, CCND1, CREB1, JUN, IL6, MIF, MYC, PLCG1, CP, VEGFA, RHOA

Caption: Network displaying miRNA-predicted mRNA targets involved in regulating the role of macrophages, fibroblasts and endothelial cells in rheumatoid arthritis canonical pathway in the comparison of HSV-2-infected versus uninfected FGT tissues
